Organism: Homo sapiens
Location: Melanosome; Peripheral membrane protein; Peripheral membrane protein; Membrane; Cytoplasmic side; Cytoplasmic side; Cytoplasmic vesicle membrane; coated pit
General function: Involved in binding
Specific function: Clathrin is the major protein of the polyhedral coat of coated pits and vesicles. Two different adapter protein complexes link the clathrin lattice either to the plasma membrane or to the trans-Golgi network
Domains: Clathrin-link (PF09268), Clathrin_propel (PF01394)

## Associated metabolites
Calcium

## Gene Ontology
Component: membrane coat; protein complex; macromolecular complex; clathrin coat of coated pit; clathrin coat; clathrin vesicle coat; clathrin coat of trans-golgi network vesicle
Function: structural molecule activity; protein binding; binding
Process: intracellular protein transport; protein transport; vesicle-mediated transport; transport; establishment of localization

## References
PMID 15489334, PMID 19608861, PMID 18669648, PMID 19690332, PMID 18691976, PMID 19369195, PMID 15302935, PMID 18083107, PMID 17081065, PMID 17974005, PMID 12665801, PMID 7584026, PMID 1765375, PMID 11532990

Protein: Clathrin heavy chain 1 (gene CLTC, UniProt Q00610, HMDBP07612, locus 17q11-qter); also called CLH-17, Clathrin heavy chain on chromosome 17